Regulated entity: BDP1
Type: protein
Organism: Homo sapiens
Identifier: A6H8Y1
Protein name: Transcription factor TFIIIB component B'' homolog

Curated causal relations that act on it:
- ZBTB43 (Zinc finger and BTB domain-containing protein 43) acts, with unknown effect, on BDP1 by binding.
  Evidence (PMID 16542149; Homo sapiens): The zinc finger protein ZNF297B interacts with BDP1, a subunit of TFIIIB. Due to the essential role of BDP1 in Pol III transcription, we propose that ZNF297B may also regulate these transcriptional pathways.